Events in order:
1. Molecular initiating event: Inhibition, Na+/I- symporter (NIS) [molecular level]
2. Key event: Thyroid hormone synthesis, Decreased [cellular level]
3. Key event: Thyroxine (T4) in serum, Decreased [tissue level]
4. Key event: Increased, Thyroid-stimulating hormone (TSH) [tissue level]
5. Key event: Increase, Hypertrophy and proliferation (follicular cell) [cellular level]
6. Key event: Increase, Hyperplasia (follicular cells) [cellular level]
7. Adverse outcome: Increase, Adenomas/carcinomas (follicular cell) [tissue level]

Causal links:
- Inhibition, Na+/I- symporter (NIS) -> Thyroid hormone synthesis, Decreased (adjacent)
- Thyroid hormone synthesis, Decreased -> Thyroxine (T4) in serum, Decreased (adjacent)
- Thyroxine (T4) in serum, Decreased -> Increased, Thyroid-stimulating hormone (TSH) (adjacent)
- Increased, Thyroid-stimulating hormone (TSH) -> Increase, Hypertrophy and proliferation (follicular cell) (adjacent)
- Increase, Hypertrophy and proliferation (follicular cell) -> Increase, Hyperplasia (follicular cells) (adjacent)
- Increase, Hyperplasia (follicular cells) -> Increase, Adenomas/carcinomas (follicular cell) (adjacent)

Taxa (evidence): Rattus norvegicus, Mus musculus
Sex: Male

Name: Inhibition of iodide pump activity leading to follicular cell adenomas and carcinomas (in rat and mouse)
Adverse outcome pathway 110, AOP-Wiki. Short name: Iodide pump inhibition- follicular adenoma/carcinoma

Abstract:
This putative adverse outcome pathway (AOP) outlines potential key events leading to a tumor outcome in standard carcinogenicity models. This information is based largely on modes of action described previously in cited literature sources and is intended as a resource template for AOP development and data organization. Presentation in this Wiki does not indicate EPA acceptance of a particular pathway for a given reference agent, only that the information has been proposed in some manner. In addition, this putative AOP relates to the model species indicated and does not directly address issues of human relevance

Evidence for chemical initiation (Inhibition, Na+/I- symporter (NIS)):
Thyroid Disrupting Chemicals (TDCs) are defined as the xenobiotics that interfere with the thyroid axis with different outcomes for the organism. A very well-studied mechanism of action of the TDCs is the reduction of the circulating levels of THs by inhibiting hormone synthesis in the thyroid gland. For example, perchlorate is a very potent inhibitor of iodide uptake through the sodium/iodide symporter (Tonacchera et al., 2004). Perchlorate has been detected in human breast milk ranging from 1.4 to 92.2 mg μl–1 (10.5 μg l–1 mean) in 18 US states (Kirk et al. 2005), and 1.3 to 411 μg l–1 (9.1 μg l–1 median) in the Boston area, United States (Pearce et al. 2007). Perchlorate has also been detected in human colostrum of 46 women in the Boston area (from < 0.05 to 187.2 μmol l–1 (Leung et al. 2009)). The mechanism of perchlorate action is quite simple, as it is believed to be mediated only by the NIS inhibition (Dohan et al., 2007; Wolff, 1998). Additionally, thiocyanate and nitrate are two known inhibitors that have been found to reduce circulating TH levels (Blount et al., 2006; Steinhaus et al., 2007), but they are both less potent than perchlorate (Tonacchera et al., 2004). However, there are also contradictory results from other studies that showed no correlation between thyroid parameters and perchlorate levels in humans (Pearce et al., 2010; Amitai et al., 2007; Tellez et al., 2005).
Co-occurrence of perchlorate, nitrate, and thiocyanate can alter thyroid function in pregnant women. Horton et al. (2015) have shown positive associations between the weighted sum of urinary concentrations of these three analytes and increased TSH, with perchlorate showing the largest weight in the index. Interestingly, De Groef et al. 2006 showed that nitrate and thiocyanate, acquired through drinking water or food, account for a much larger proportion of iodine uptake inhibition than perchlorate, suggesting that NIS inhibition and any potential downstream effect by perchlorate are highly dependent on the presence of other environmental NIS inhibitors and iodine intake itself (Leung et al., 2010). In particular, Tonacchera et al. (2004) showed that the relative potency of perchlorate to inhibit radioactive I− uptake by NIS is 15, 30 and 240 times that of thiocyanate, iodide, and nitrate respectively on a molar concentration basis. These data are in line with earlier studies in rats (Alexander and Wolff, 1996; Greer et al. 1966). Contradictory findings in these studies may therefore be a result of the confounding mixtures in the environment, masking the primary effect of perchlorate.
Decreased iodine intake can decrease TH production, and therefore exposure to perchlorate might be particularly detrimental in iodine-deficient individuals (Leung et al. 2010). Moreover, biologically based dose-response modeling of the relationships among iodide status (e.g., dietary iodine levels), perchlorate dose, and TH production in pregnant women has shown that iodide intake has a profound effect on the likelihood that exposure to goitrogens will produce hypothyroxinemia (Lewandowski et al. 2015).
During pregnancy TH requirements increase, particularly during the first trimester (Alexander et al. 2004; Leung et al. 2010), due to higher concentrations of thyroxine-binding globulin, placental T4 inner-ring deiodination leading to the inactive reverse T3 (rT3), and transfer of small amounts of T4 to the foetus (during the first trimester foetal thyroid function is absent). Moreover, glomerular filtration rate and clearance of proteins and other molecules are both increased during pregnancy, possibly causing increased renal iodide clearance and a decreased of circulating plasma iodine (Glinoer, 1997). Thus, even though the foetal thyroid can trap iodide by about 12 week of gestation (Fisher and Klein, 1981), high concentrations of maternal perchlorate may potentially decrease thyroidal iodine available to the foetus by inhibiting placental NIS (Leung et al. 2010).
Consequences of TH deficiency depend on the developmental timing of the deficiency (Zoeller and Rovet, 2004). For instance, if the TH deficiency occurs during early pregnancy, offspring show visual attention, visual processing and gross motor skills deficits, while if it occurs later, offspring may show subnormal visual and visuospatial skills, along with slower response speeds and motor deficits. If TH insufficiency occurs after birth, language and memory skills are most predominantly affected (Zoeller and Rovet, 2004).
Along this line, age and developmental stage are crucial in determining sensitivity to NIS inhibitors (e.g., perchlorate, thiocyanate, and nitrate). In this regard, McMullen et al. (2017) have shown that adolescent boys and girls, more than adults, represent vulnerable subpopulations to NIS symporter inhibitors. Altogether these studies indicate that age, gender, developmental stage, and dietary iodine levels can affect the impact of NIS inhibitors.
Finally, ten more small simple-structured molecules were identified in a large screening study (Lecat-Guillet et al., 2008b) that could block iodide uptake by specifically disrupting NIS in a dose-dependent manner. These molecules were named Iodide Transport Blockers (ITBs). There are few organic molecules that lead to NIS inhibition but no direct interaction with NIS has been determined (Gerard et al., 1994; Kaminsky et al., 1991). Up to date, only dysidenin, a toxin isolated from the marine sponge Dysidea herbacea, has been reported to specifically inhibit NIS (Van Sande et al., 2003). Finally, the aryltrifluoroborates were found to inhibit iodide uptake with an IC50 value of 0.4 μM on rat-derived thyroid cells (Lecat-Guillet et al., 2008a). The biological activity is rationalized by the presence of the BF3− ion as a minimal binding motif for substrate recognition at the iodide binding site.
It has been also shown that many anions, such as ClO3-, SCN-, NO3-, ReO4-, TcO4- and in a lower extent Br- and BF4-, are also acting as NIS substrates and they enter the cell by the same transporter mechanism (Van Sande et al., 2003). It has been also shown that ClO4- is transferred by NIS with high affinity and is considered as one of its most potent inhibitors (Dohan et al., 2007). Most recently, the aryltrifluoroborates were also shown to inhibit NIS function (Lecat-Guillet et al., 2008a). A library of 17,020 compounds was tested by a radioactive screening method with high specificity using transfected mammalian cells (Lecat-Guillet et al., 2008b; 2007) for NIS inhibition evaluation. Further studies with the most powerful inhibitors showed a high diversity in their structure and mode of action (Lindenthal et al., 2009).

References:
Dellarco, V. L., McGregor, D., Berry, S. C., Cohen, S. M., & Boobis, A. R. (2006). Thiazopyr and thyroid disruption: case study within the context of the 2006 IPCS Human Relevance Framework for analysis of a cancer mode of action. Crit Rev Toxicol, 36(10), 793-801. doi: 10.1080/10408440600975242
U.S. Environmental Protection Agency, R. A. F. (Mar. 1998). Assessment of Thyroid Follicular Cell Tumors. Washington, DC.
Hurley, P. M. (1998). Mode of carcinogenic action of pesticides inducing thyroid follicular cell tumors in rodents. Environ Health Perspect, 106(8), 437-445.
Wolff, J. (1998). Perchlorate and the thyroid gland. Pharmacol Rev, 50(1), 89-105.